Epigenetic mechanisms mediate DEP effects on asthma pathogenesis
Air pollution, epigenetics, and asthma. Hong Ji, et al. Allergy Asthma Clin Immunol. 2016;12:51. PMC5069789, Fig. 2

Epigenetic mechanisms mediate DEP effects on asthma pathogenesis. Lung epithelial cells recognize polycyclic aromatic hydrocarbons present in diesel exhaust particles (DEPs) via the aryl hydrocarbon receptor (AhR), promoting cytochrome P450 family 1 A1 (CYP1A1)-mediated and iNOS-mediated detoxification through altering methylation. Failure to detoxify results in oxidative stress, which may upregulate TETs and downregulate DNMTs through the crosstalk between AhR and HIF1-α and directly lead to secretion of chemokines (eosinophils/neutrophils) and cytokines involved in TH17 and TH2 differentiation (TSLP), Treg differentiation and B cell function, all contributing to airway inflammation. The secretion of these chemokines and cytokines can also be triggered by repair cytokines (amphiregulin, TGFα) signaling through the epidermal growth factor receptor (EGFR), p38 mitogen-activated protein kinase, and NF-κB, which can be augmented by demethylation and upregulation through TET proteins and DNMTs. DEP promotes allergic airway inflammation by upregulating the expression of the Jagged1/Notch1 pathway in dendritic cells (DC) in an AhR dependent manner in concert with allergens. DEP may also regulate DNMT and TET expression in dendritic cells and macrophages through the AhR pathway, enhancing airway inflammation in presence of allergens. DEP diesel exhaust particle; OVA ovalbumin; TSLP thymic stromal lymphopoietin

Possible Homo sapiens genes, matched automatically to the figure's text: TGFA, EGFR, ARNT, HIF1A, AHR, IL18, IL6, TSLP, CCL20, CYP1A1, NOTCH1
